MNXR165972: [methyl-Co(III) methylamine-specific corrinoid protein]:coenzyme M methyltransferase

Reaction: methyl-Co(III)-[methylamine-specific corrinoid protein] + coenzyme M = Co(I)-[methylamine-specific corrinoid protein] + methyl-coenzyme M
Not balanced or not checked.
Compounds:
- methyl-Co(III)-[methylamine-specific corrinoid protein] (MNXM1090250; rheaG:11120)
- coenzyme M (MNXM399; chebi:58319), C2H5O3S2, charge -1, SMILES O=S(=O)([O-])CCS
- Co(I)-[methylamine-specific corrinoid protein] (MNXM1090251; rheaG:11121)
- methyl-coenzyme M (MNXM671; chebi:58286), C3H7O3S2, charge -1, SMILES CSCCS(=O)(=O)[O-]
EC numbers: 2.1.1.247 ([methyl-Co(III) methylamine-specific corrinoid protein]:coenzyme M methyltransferase)

The same reaction in each source database:
- Rhea 18773: methyl-Co(III)-[methylamine-specific corrinoid protein] + coenzyme M = Co(I)-[methylamine-specific corrinoid protein] + methyl-coenzyme M + H(+)
